GBA3 (Homo sapiens): relations recorded in KEGG
Pathway Commons derived these pairs by rule from the database's reactions. Any PMIDs belong to those reactions, and may not test the pair.

GBA3 catalyses a step that follows the step catalysed by ALG5; GANAB; GBA1; GLA; LCT; MOGS; UGCG.
GBA3 catalyses a step that precedes the step catalysed by AKR1B1 [PMID 1420136, 2112546, 8281941, 11784319, 12594539, 14401390 and 3 more]; ALG5; B4GALT1 [PMID 11389701, 11947697]; GALM; GANAB; GBA1; LCT; MOGS; PRDX4; RRM1; UGCG [PMID 8643456, 17595169].